MNXR185479: methylated diphthine methylhydrolase

Reaction: Diphthine-methyl-ester-EF2 (MNXM1100994) + H2O (WATER) = H(+) (MNXM1) + DIPHTINE (MNXM726849) + methanol (MNXM729799)
Mass and charge balanced.
Compounds:
- Diphthine-methyl-ester-EF2 (MNXM1100994; seedM:cpd36246), C14H24N4O3*2, charge 2, SMILES [*][NH2+][C@@H](CC1=CNC(CC[C@@H](C(=O)OC)[N+](C)(C)C)=N1)C([*])=O
- H2O (WATER; mnx:WATER), H2O, charge 0, SMILES [H]O[H]
- H(+) (MNXM1; mnx:PROTON), H, charge 1, SMILES [H+]
- DIPHTINE (MNXM726849; seedM:cpd26874), C13H21N4O3*2, charge 1, SMILES [*][NH2+][C@@H](CC1=CNC(CC[C@@H](C(=O)[O-])[N+](C)(C)C)=N1)C([*])=O
- methanol (MNXM729799; chebi:17790), CH4O, charge 0, SMILES [H]OC([H])([H])[H]
EC numbers: 3.1.1.97 (methylated diphthine methylhydrolase)

The same reaction in each source database:
- ModelSEED rxn44006: H2O + Diphthine-methyl-ester-EF2 = H+ + Methanol + DIPHTINE
